# Ccl2
Organism: Mus musculus
Protein name: C-C motif chemokine 2

Receptors in cell-cell communication lists:
1. Ackr2 (Atypical chemokine receptor 2): listed by Baccin 2020, Cain 2020, CellChatDB v2, CellTalkDB, ConnectomeDB2025, LIANA mouse consensus, NicheNet v1, Skelly 2018, Yuzwa 2016; CCL signalling; secreted signaling; inferred from the human pair; Chemokine; secreted ligand; curators' verdict: scavenger; PMID 26740381, 10699158, 24218476, 9405404, 24890717
2. Ccr2 (C-C chemokine receptor type 2): listed by Baccin 2020, Cain 2020, CellChatDB v2, CellTalkDB, ConnectomeDB2025, LIANA mouse consensus, NicheNet v1, Yuzwa 2016; CCL signalling; secreted signaling; KEGG: mmu04060; inferred from the human pair; Chemokine; secreted ligand; curators' verdict: correct; PMID 25772168, 10699158, 10529171, 10770925, 12554737, 15207250, 9287323, 24890717
3. Ackr1 (Atypical chemokine receptor 1): listed by Baccin 2020, Cain 2020, CellChatDB v2, CellTalkDB, ConnectomeDB2025, Yuzwa 2016; CCL signalling; secreted signaling; Chemokine; secreted ligand; curators' verdict: scavenger; PMID 26740381, 31739217, 10699158, 13679391, 15358176, 17416748, 24890717
4. Ackr4 (Atypical chemokine receptor 4): listed by Cain 2020, ConnectomeDB2025, LIANA mouse consensus, NicheNet v1, Skelly 2018, Yuzwa 2016; inferred from the human pair; predicted; PMID 10734104
5. Ccr1 (C-C chemokine receptor type 1): listed by Cain 2020, ConnectomeDB2025, Ding 2016, LIANA mouse consensus, NicheNet v1, Yuzwa 2016; inferred from the human pair; PMID 7679328
6. Ccr3 (Probable C-C chemokine receptor type 3): listed by Cain 2020, ConnectomeDB2025, LIANA mouse consensus, NicheNet v1, Skelly 2018, Yuzwa 2016; inferred from the human pair; PMID 15207250
7. Ccr5 (C-C chemokine receptor type 5): listed by Cain 2020, ConnectomeDB2025, Ding 2016, LIANA mouse consensus, NicheNet v1, Yuzwa 2016; inferred from the human pair; PMID 10477718
8. Ccr4 (C-C chemokine receptor type 4): listed by CellTalkDB, ConnectomeDB2025, Skelly 2018; inferred from the human pair; PMID 28836736, 16421945
9. Cxcr3 (C-X-C chemokine receptor type 3): listed by Baccin 2020, LIANA mouse consensus, NicheNet v1; Chemokine; secreted ligand; curators' verdict: irrelevant
10. Ccr10 (C-C chemokine receptor type 10): listed by ConnectomeDB2025, Skelly 2018; inferred from the human pair; PMID 9364936
11. Ccr9 (C-C chemokine receptor type 9): listed by Baccin 2020, LIANA mouse consensus; Chemokine; secreted ligand; curators' verdict: irrelevant
12. Cnot6 (CCR4-NOT transcription complex subunit 6): listed by Cain 2020